Inactivation of the canonical mTORC1 signaling via phosphorylation of WDR24 by AMPK in response to glucose starvation (Human)
GO-CAM causal activity model. Organism: Homo sapiens.
Gene products: EIF4E, EIF4EBP1, MTOR, NPRL2, PRKAA1, PRKAA2, RHEB, RPS6, RPS6KB1, RPS6KB2, RRAGA, RRAGC, WDR24, YWHAG

Activities in causal order:
1. GDP binding, enabled by RRAGC [direct assay: PMID 31601708, PMID 31601764]
   occurs in: lysosomal membrane [PMID 31601708]
   part of: positive regulation of TORC1 signaling (part of cellular response to nutrient levels) [PMID 31601708]
   directly positively regulates (+) step 9 (RRAGA protein-membrane adaptor activity) [direct assay: PMID 31601708, PMID 31601764]; step 8 (RRAGC protein-membrane adaptor activity) [direct assay: PMID 31601708, PMID 31601764]

2. AMP-activated protein kinase activity, enabled by PRKAA1 [direct assay: PMID 36732624]
   input: WDR24 [PMID 36732624]
   part of: negative regulation of TORC1 signaling (part of cellular response to glucose starvation) [PMID 36732624]
   provides input for step 4 (YWHAG protein sequestering activity) [direct assay: PMID 36732624]

3. AMP-activated protein kinase activity, enabled by PRKAA2 [direct assay: PMID 36732624]
   input: WDR24 [PMID 36732624]
   part of: negative regulation of TORC1 signaling (part of cellular response to glucose starvation) [PMID 36732624]
   provides input for step 4 (YWHAG protein sequestering activity) [direct assay: PMID 36732624]

4. protein sequestering activity, enabled by YWHAG [direct assay: PMID 36732624]
   input: WDR24 [PMID 36732624]
   part of: negative regulation of TORC1 signaling (part of cellular response to glucose starvation) [PMID 36732624]
   directly negatively regulates (-) step 5 (WDR24 ubiquitin protein ligase activity) [direct assay: PMID 36732624]

5. ubiquitin protein ligase activity, enabled by WDR24 [direct assay: PMID 36528027]
   input: NPRL2 [PMID 36528027]
   occurs in: lysosomal membrane [PMID 28199306]
   part of: protein K6-linked ubiquitination (part of positive regulation of TORC1 signaling (part of cellular response to nutrient levels)) [PMID 36528027]
   directly negatively regulates (-) step 6 (NPRL2 GTPase activator activity) [direct assay: PMID 36528027]

6. GTPase activator activity, enabled by NPRL2 [direct assay: PMID 30651352, PMID 35338845]
   input: RRAGA [PMID 30651352, PMID 35338845]
   occurs in: lysosomal membrane [PMID 28199306]
   part of: negative regulation of TORC1 signaling (part of cellular response to amino acid starvation) [PMID 30651352, PMID 35338845]
   directly negatively regulates (-) step 7 (RRAGA GTP binding) [direct assay: PMID 30651352, PMID 35338845]

7. GTP binding, enabled by RRAGA [direct assay: PMID 31601708, PMID 31601764]
   occurs in: lysosomal membrane [PMID 31601764]
   part of: positive regulation of TORC1 signaling (part of cellular response to nutrient levels) [PMID 31601708, PMID 31601764]
   directly positively regulates (+) step 9 (RRAGA protein-membrane adaptor activity) [direct assay: PMID 31601708, PMID 31601764]; step 8 (RRAGC protein-membrane adaptor activity) [direct assay: PMID 31601708, PMID 31601764]

8. protein-membrane adaptor activity, enabled by RRAGC [direct assay: PMID 31601708]
   input: TORC1 complex [PMID 31601708]
   occurs in: lysosomal membrane [PMID 31601708]
   part of: protein localization to lysosome (part of positive regulation of TORC1 signaling (part of cellular response to nutrient levels)) [PMID 31601708]
   directly positively regulates (+) step 10 (RHEB protein serine/threonine kinase activator activity) [direct assay: PMID 31601708]

9. protein-membrane adaptor activity, enabled by RRAGA [direct assay: PMID 31601708]
   input: TORC1 complex [PMID 31601708]
   occurs in: lysosomal membrane [PMID 31601708]
   part of: protein localization to lysosome (part of positive regulation of TORC1 signaling (part of cellular response to nutrient levels)) [PMID 31601708]
   directly positively regulates (+) step 10 (RHEB protein serine/threonine kinase activator activity) [direct assay: PMID 31601708]

10. protein serine/threonine kinase activator activity, enabled by RHEB [direct assay: PMID 15854902, PMID 29236692]
   input: MTOR [PMID 15854902, PMID 29236692]
   occurs in: lysosomal membrane [PMID 24529379]
   part of: positive regulation of TORC1 signaling (part of cellular response to nutrient levels) [PMID 29236692]
   directly positively regulates (+) step 15 (MTOR protein serine/threonine kinase activity) [direct assay: PMID 15854902, PMID 29236692]; step 11 (MTOR protein serine/threonine kinase activity) [direct assay: PMID 15854902, PMID 29236692]

11. protein serine/threonine kinase activity, enabled by MTOR [direct assay: PMID 12087098, PMID 29750193]
   input: RPS6KB2 [PMID 12087098, PMID 29750193]; RPS6KB1 [PMID 29750193]
   occurs in: lysosomal membrane [PMID 30956113]
   part of: TORC1 signaling (part of cellular response to nutrient levels) [PMID 12087098]
   directly positively regulates (+) step 13 (RPS6KB2 protein serine/threonine kinase activity) [direct assay: PMID 12087098, PMID 29750193]; step 12 (RPS6KB1 protein serine/threonine kinase activity) [direct assay: PMID 12087098, PMID 29750193]

12. protein serine/threonine kinase activity, enabled by RPS6KB1 [direct assay: PMID 1922062]
   input: RPS6 [PMID 1922062]
   part of: positive regulation of translational initiation [PMID 1922062]
   directly positively regulates (+) step 14 (RPS6 structural constituent of ribosome) [direct assay: PMID 1922062]

13. protein serine/threonine kinase activity, enabled by RPS6KB2 [direct assay: PMID 29750193]
   input: RPS6 [PMID 29750193]
   part of: positive regulation of translational initiation [PMID 29750193]
   directly positively regulates (+) step 14 (RPS6 structural constituent of ribosome) [direct assay: PMID 29750193]

14. structural constituent of ribosome, enabled by RPS6 [direct assay: PMID 34314702, PMID 8706699]
   occurs in: cytosolic ribosome [PMID 8706699]
   part of: cytoplasmic translation [PMID 34314702, PMID 8706699]

15. protein serine/threonine kinase activity, enabled by MTOR [direct assay: PMID 29750193]
   input: EIF4EBP1 [PMID 29750193]
   occurs in: lysosomal membrane [PMID 30956113]
   part of: positive regulation of translational initiation (part of TORC1 signaling (part of cellular response to nutrient levels)) [PMID 29750193]
   directly negatively regulates (-) step 16 (EIF4EBP1 translation repressor activity) [direct assay: PMID 29750193]

16. translation repressor activity, enabled by EIF4EBP1 [direct assay: PMID 22578813]
   input: EIF4E [PMID 22578813]
   part of: negative regulation of translational initiation [PMID 22578813]